Left side:
- K(+) [potassium(1+)] (inside): CHEBI:29103; formula K, charge 1; SMILES [K+]
- L-cysteine [L-cysteine zwitterion] (outside): CHEBI:35235; formula C3H7NO2S, charge 0; SMILES [NH3+][C@@H](CS)C(=O)[O-]
- H(+) [hydron] (outside): CHEBI:15378; formula H, charge 1; SMILES [H+]
- 3 x Na(+) [sodium(1+)] (outside): CHEBI:29101; formula Na, charge 1; SMILES [Na+]
Right side:
- K(+) [potassium(1+)] (outside): CHEBI:29103; formula K, charge 1; SMILES [K+]
- L-cysteine [L-cysteine zwitterion] (inside): CHEBI:35235; formula C3H7NO2S, charge 0; SMILES [NH3+][C@@H](CS)C(=O)[O-]
- H(+) [hydron] (inside): CHEBI:15378; formula H, charge 1; SMILES [H+]
- 3 x Na(+) [sodium(1+)] (inside): CHEBI:29101; formula Na, charge 1; SMILES [Na+]
Reaction SMILES (left to right): [K+].[NH3+][C@@H](CS)C(=O)[O-].[Na+].[Na+].[Na+].[H+]>>[K+].[NH3+][C@@H](CS)C(=O)[O-].[Na+].[Na+].[Na+].[H+]
Status: approved, transport across a membrane, chemically balanced.

Enzymes curated in Swiss-Prot (5 proteins, 5 organisms):
- Homo sapiens (Human): SLC1A1, Excitatory amino acid transporter 3 (P43005; experimental; PMID:21123949)
- Mus musculus (Mouse): Slc1a1, Excitatory amino acid transporter 3 (P51906; experimental; PMID:30840898)
- Bos taurus (Bovine): SLC1A1, Excitatory amino acid transporter 3 (Q95135; by similarity)
- Oryctolagus cuniculus (Rabbit): SLC1A1, Excitatory amino acid transporter 3 (P31597; by similarity)
- Rattus norvegicus (Rat): Slc1a1, Excitatory amino acid transporter 3 (P51907; by similarity)

Literature: PMID:10978338, PMID:21123949

These participants make up RHEA:82559: K(+)(in) + L-cysteine(out) + 3 Na(+)(out) + H(+)(out) = K(+)(out) + L-cysteine(in) + 3 Na(+)(in) + H(+)(in)
